Reaction: 1,2-Diacyl-sn-glycerol(16:1(9Z)/16:0) (MNXM1091520) + Phosphatidylethanolamine(18:2(9Z,12Z)/20:5(5Z,8Z,11Z,14Z,17Z)) (MNXM1093896) = 1-18:2(9Z,12Z)-2-lysophosphatidylethanolamine (MNXM1091656) + Triacylglycerol (16:1(9Z)/16:0/20:5(5Z,8Z,11Z,14Z,17Z)) (MNXM1094193)
Not balanced or not checked.

The same reaction in each source database:
- BiGG: 1-18:2(9Z,12Z)-2-lysophosphatidylethanolamine + Triacylglycerol (16:1(9Z)/16:0/20:5(5Z,8Z,11Z,14Z,17Z)) = 1,2-Diacyl-sn-glycerol(16:1(9Z)/16:0) + Phosphatidylethanolamine(18:2(9Z,12Z)/20:5(5Z,8Z,11Z,14Z,17Z))

Names: Phospholipid: diacylglycerol acyltransferase (16:1(9Z)/16:0/20:5(5Z,8Z,11Z,14Z,17Z))

Source identifiers: BiGG PLDAGAT_HDE_PALM_EPA_PE_16_c
MetaNetX MNXR161482
